Compound: Thalianol
KEGG compound C19832

Properties
* Formula: C30H50O
* Exact mass: 426.3862
* Mol weight: 426.72

Reactions
* (S)-2,3-Epoxysqualene <=> Thalianol (R09709, EC 5.4.99.31)

Pathways
* Sesquiterpenoid and triterpenoid biosynthesis (map00909)
* Biosynthesis of secondary metabolites (map01110)

Classification
* Lipids > PR  Prenol lipids > PR01 Isoprenoids > PR0106 C30 isoprenoids (triterpenes) > PR010624 Polypodane, malabaricane and podiodane triterpenoids
* Phytochemical compounds > Terpenoids > Triterpenoids (C30) > Others

Cross-references
* PubChem: 135626299
* ChEBI: 181945
